Pentose phosphate pathway in Streptococcus pyogenes serotype M5 (strain Manfredo)

Class: Carbohydrate degradation

Sub-pathway: D-ribose 5-phosphate from D-ribulose 5-phosphate (non-oxidative stage)
Step 1 of 1: Ribose-5-phosphate isomerase A, gene rpiA (SpyM51113), UniProt A2RF13, EC 5.3.1.6
  aldehydo-D-ribose 5-phosphate = D-ribulose 5-phosphate [RHEA:14657]
  Function: Catalyzes the reversible conversion of ribose-5-phosphate to ribulose 5-phosphate.
  Evidence for the pathway: by sequence model

Sub-pathway: D-glyceraldehyde 3-phosphate and beta-D-fructose 6-phosphate from D-ribose 5-phosphate and D-xylulose 5-phosphate (non-oxidative stage)
Step 2 of 3: Transaldolase, gene tal (SpyM50414), UniProt A2RD32, EC 2.2.1.2
  D-sedoheptulose 7-phosphate + D-glyceraldehyde 3-phosphate = D-erythrose 4-phosphate + beta-D-fructose 6-phosphate [RHEA:17053]
  Location: Cytoplasm
  Function: Transaldolase involved in the non-oxidative phase in the pentose phosphate pathway. Catalyzes the reversible conversion of sedoheptulose-7-phosphate and D-glyceraldehyde 3-phosphate into erythrose-4-phosphate and beta-D-fructose 6-phosphate. Transaldolase is important for the balance of metabolites in the pentose-phosphate pathway.
  Evidence for the pathway: by sequence model
